breviscapine
Rattus norvegicus, Comparative Toxicogenomics Database, MeSH C061097

Interactions in context:
- breviscapine inhibits the reaction [[Oxygen deficiency co-treated with Blood Glucose deficiency] results in increased expression of MFN2 mRNA] (PMID 27363631)
- breviscapine inhibits the reaction [[Oxygen deficiency co-treated with Blood Glucose deficiency] results in increased expression of MFN2 protein] (PMID 27363631)

Effects on cell and tissue processes:
- breviscapine inhibits the reaction [[Oxygen deficiency co-treated with Blood Glucose deficiency] results in increased lipid oxidation], in Liver (PMID 27363631)
- breviscapine inhibits the reaction [[[Oxygen deficiency co-treated with Blood Glucose deficiency] results in increased lipid oxidation] which results in increased abundance of Malondialdehyde], in Liver (PMID 27363631)
- breviscapine inhibits the reaction [[Oxygen deficiency co-treated with Blood Glucose deficiency] results in increased negative regulation of superoxide dismutase activity], in Liver (PMID 27363631)
